Reaction: beta-D-glucose (MNXM1364060) + cholesterol (MNXM726122) = cholesteryl 3-beta-D-glucoside (MNXM735338) + H2O (WATER)
Mass and charge balanced.
Compounds:
- beta-D-glucose (MNXM1364060; chebi:15903), C6H12O6, charge 0, SMILES OC[C@H]1O[C@@H](O)[C@H](O)[C@@H](O)[C@@H]1O
- cholesterol (MNXM726122; chebi:16113), C27H46O, charge 0, SMILES CC(C)CCC[C@@H](C)[C@H]1CC[C@H]2[C@@H]3CC=C4C[C@@H](O)CC[C@]4(C)[C@H]3CC[C@]12C
- cholesteryl 3-beta-D-glucoside (MNXM735338; chebi:17495), C33H56O6, charge 0, SMILES CC(C)CCC[C@@H](C)[C@H]1CC[C@H]2[C@@H]3CC=C4C[C@@H](O[C@@H]5O[C@H](CO)[C@@H](O)[C@H](O)[C@H]5O)CC[C@]4(C)[C@H]3CC[C@]12C
- H2O (WATER; mnx:WATER), H2O, charge 0, SMILES [H]O[H]

The same reaction in each source database:
- ModelSEED: H2O + Cholesteryl-beta-D-glucoside = Cholesterol + beta-D-Glucose

Names: Cholesteryl-beta-D-glucoside glucohydrolase; R01460; cholesteryl-beta-D-glucoside glucohydrolase; steryl-beta-glucosidase
EC numbers: 3.2.1.104 (steryl-beta-glucosidase)
Source identifiers: ModelSEED rxn15207
MetaNetX MNXR173208
